voruciclib
Type: synthetic organic

Targets:
1. casein kinase 1 gamma 1 [CSNK1G1] (inhibitor, inhibition, non-selective; pIC50 7.0; human; PMID 26606677)
2. cyclin dependent kinase 1 [CDK1] (inhibitor, inhibition; pIC50 7.6; human; PMID 26606677)
3. cyclin dependent kinase 2 [CDK2] (inhibitor, inhibition, non-selective; pIC50 6.7; human; PMID 26606677)
4. cyclin dependent kinase 4 [CDK4] (inhibitor, inhibition, non-selective; pIC50 7.1; human; PMID 26606677)
5. cyclin dependent kinase 5 [CDK5] (inhibitor, inhibition, non-selective; pIC50 6.7; human; PMID 26606677)
6. cyclin dependent kinase 6 [CDK6] (inhibitor, inhibition, non-selective; pIC50 6.7; human; PMID 26606677)
7. cyclin dependent kinase 8 [CDK8] (inhibitor, inhibition, non-selective; pIC50 7.9; human; PMID 26606677)
8. cyclin dependent kinase 9 [CDK9] (inhibitor, inhibition, non-selective; pIC50 7.7; human; PMID 26606677)
9. dual specificity tyrosine phosphorylation regulated kinase 1B [DYRK1B] (inhibitor, inhibition, non-selective; pIC50 7.0; human; PMID 26606677)
10. glycogen synthase kinase 3 alpha [GSK3A] (inhibitor, inhibition, non-selective; pIC50 7.8; human; PMID 26606677)
11. glycogen synthase kinase 3 beta [GSK3B] (inhibitor, inhibition, non-selective; pIC50 7.2; human; PMID 26606677)
12. LIM domain kinase 1 [LIMK1] (inhibitor, inhibition, non-selective; pIC50 7.7; human; PMID 26606677)
13. mitogen-activated protein kinase kinase 2 [MAP2K2] (inhibitor, inhibition, non-selective; pIC50 7.1; human; PMID 26606677)
14. Pim-1 proto-oncogene, serine/threonine kinase [PIM1] (inhibitor, inhibition, non-selective; pIC50 7.1; human; PMID 26606677)